Pathway figure: PPI network and module analysis
Paper: Identifying the key genes and microRNAs in colorectal cancer liver metastasis by bioinformatics analysis and in vitro experiments. Tao Zhang, et al. Oncol Rep. 2019 Jan;41(1):279-291. PMC6278419, F5
Text mining of the figure suggests these Homo sapiens genes: AHSG, APOB, PLG, APC, AMBP, APOH, ALB, FGA, TTR, HPX

Caption: PPI network and module analysis. (A) PPI network of DEGs. The pink nodes indicated upregulated genes and the blue nodes indicated downregulated genes. The edge thickness was proportional to the combined score of the genes. (B) Top 10 hub genes with a higher degree of connectivity. (C) Top module screened from the PPI network. (D) KEGG pathway enrichment analysis of the top module. PPI, protein-protein interaction; DEGs, differentially expressed genes; KEGG, Kyoto Encyclopedia of Genes and Genomes.
